EC 3.1.1.1: carboxylesterase (BRENDA) (part 4 of 22)
Reaction: a carboxylic ester + H2O = an alcohol + a carboxylate

Valles, S.M.; Oi, F.M.; Strong, C.A. Purification and characterization of trans-permethrin metabolizing microsomal esterases from workers of the eastern subterranean termite, Reticulitermes flavipes (Kollar) (2001), Insect Biochem. Mol. Biol., 31, 715-725.
Organisms: Reticulitermes flavipes
Protein: eastern subterranean termite, workers, 3 isozymes ME1, ME2, and ME3, which are B type serine esterases
Substrates and products: alpha-naphthyl acetate + H2O -> alpha-naphthol + acetate; alpha-naphthyl butyrate + H2O -> alpha-naphthol + butyrate; alpha-naphthyl caprate + H2O -> alpha-naphthol + caprate; alpha-naphthyl caproate + H2O -> alpha-naphthol + caproate; alpha-naphthyl caprylate + H2O -> alpha-naphthol + caprylate; no activity with substrate of greater chain length than 6 C-atoms; trans-permethrin + H2O -> ?
Inhibitors (-): chlorpyrifos; cypermethrin; no inhibition by eserine, CaCl2, p-hydroxymercuribenzoate, imidacloprid, fipronil, and piperonyl butoxide; paraoxon; PMSF; propoxur; S,S,S-tributylphosphorotrithionate; trans/cis-permethrin (substrate inhibition)
KM: 0.027 mM for Alpha-naphthyl acetate (isozyme ME3, pH 7.0, 27°C); 0.048 mM for Alpha-naphthyl acetate (isozyme ME2, pH 7.0, 27°C); 0.052 mM for Alpha-naphthyl acetate (isozyme ME1, pH 7.0, 27°C)
Specific activity: 0.29 µmol/min/mg (purified isozyme ME3, substrate alpha-naphthyl acetate); 0.35 µmol/min/mg (purified isozyme ME2, substrate trans-permethrin); 0.36 µmol/min/mg (purified isozyme ME1, substrate trans-permethrin); 0.65 µmol/min/mg (purified isozyme ME3, substrate trans-permethrin); 0.76 µmol/min/mg (purified isozyme ME1, substrate alpha-naphthyl acetate); 0.84 µmol/min/mg (purified isozyme ME2, substrate alpha-naphthyl acetate)
Localisation: microsome (3 isozymes ME1, ME2, and ME3)
Post-translational modification: glycoprotein (N-glycosylation, isozymes ME1, ME2, and ME3)
Subunits: monomer (1 * 63000, all isozymes, SDS-PAGE)
Molecular weight: 62000 Da (isozyme ME3, gel filtration); 63000 Da (1 * 63000, all isozymes, SDS-PAGE); 64000 Da (isozyme ME2, gel filtration); 69000 Da (isozyme ME1, gel filtration)
pH optimum: 7 (assay at)
Temperature optimum: 35 °C (isozymes ME1 and ME2); 45 °C (isozyme ME3)
pI: 4.61 (isozyme ME1, isoelectric focusing); 4.7-4.8 (isozyme ME2, isoelectric focusing); 4.77 (isozyme ME3, isoelectric focusing)
Purification: by preparative isoelectric focusing, ME1 74.8fold, ME2 67.5fold, and ME3 26.3fold
Names used: ME

Haubruge, E.; Amichot, M.; Cuany, A.; Berge, J.B.; Arnaud, L. Purification and characterization of a carboxylesterase involved in malathion-specific resistance from Tribolium castaneum (Coleoptera: Tenebrionidae) (2002), Insect Biochem. Mol. Biol., 32, 1181-1190.
Organisms: Tribolium castaneum
Protein: flour beetle, 2 strains, one is resistant to insecticide malathion possissing a malathion carboxylesterase, the other is suceptible to malathion possessing a non-specific carboxylesterase
Natural substrates and products: malathion + H2O -> ?
Substrates and products: alpha-naphthyl acetate + H2O -> alpha-naphthol + acetate (preferred substrate for the enzyme from the malathion-suceptible strain); malathion + H2O -> ? (preferred substrate for the malathion esterase from the malathion-resistant strain)
Inhibitors (-): toxic effects of insecticides on the 2 strains: malathion, malaoxon, fenitrothion, primiphos-methyl, DDT, and deltamethrine
KM: 0.00001 mM for Alpha-naphthyl acetate (non-specific enzyme, pH 6.9, 25°C); 0.0001 mM for Alpha-naphthyl acetate (malathion-specific enzyme, pH 6.9, 25°C); 0.0015 mM for malathion (malathion-specific enzyme, pH 6.9, 25°C); 0.026 mM for malathion (non-specific enzyme, pH 6.9, 25°C)
kcat: 1.8 s-1 for Alpha-naphthyl acetate (malathion-specific enzyme, pH 6.9, 25°C); 2.8 s-1 for malathion (non-specific enzyme, pH 6.9, 25°C); 12.1 s-1 for Alpha-naphthyl acetate (non-specific enzyme, pH 6.9, 25°C); 13 s-1 for malathion (malathion-specific enzyme, pH 6.9, 25°C)
Specific activity: 0.124 µmol/min/mg (purified malathion carboxylesterase, substrate malathion)
Localisation: cytosol (major part of malathion carboxylesterase); microsome; mitochondrion; subcellular distribution, overview; nucleus
Subunits: monomer (1 * 62000, about, both enzyme forms, SDS-PAGE)
Molecular weight: 61700 Da (malathion carboxylesterase, gel filtration); 62000 Da (non-specific carboxylesterase, gel filtration)
pH optimum: 6.9 (assay at)
Temperature optimum: 25 °C (assay at)
pI: 6.6 (isoelectric focusing, enzyme form of malathion-sensitive insects); 7.3-7.4 (isoelectric focusing, enzyme form of malathion-resistant insects)
Purification: 1774.4fold, to homogeneity, from both strains
Names used: malathion carboxylesterase; MCE

Nardi, M.; Fiez-Vandal, C.; Tailliez, P.; Monnet, V. The EstA esterase is responsible for the main capacity of Lactococcus lactis to synthesize short chain fatty acid esters in vitro (2002), J. Appl. Microbiol., 93, 994-1002.
Organisms: Lactococcus lactis
Protein: Q8KWI9 (Q8KWI9: ssp. cremoris, strain CNRZ253, EstA esterase; Q8KWI9: ssp. lactis, strain TIL46, EstA esterase)
Natural substrates and products: 4-nitrophenyl butyrate + H2O -> 4-nitrophenol + butyrate; ethanol + acetate -> ethyl acetate + H2O (ester formation); ethanol + acetyl-CoA -> ethyl acetate + CoA (ester formation); ethanol + butyrate -> ethyl butanoate + H2O (ester formation)
Substrates and products: methanethiol + acetyl-CoA -> methanethioacetate + coenzyme A (ester formation)
Specific activity: ester synthesizing activity
Variants: construction of negative mutant strains, showing reduced activity, by gene replacement for modification of the active site
pH optimum: 7 (ester synthesis); 8 (assay at); 8 (assay at, ester hydrolysis)
pH range: 5-8 (10fold reduced activity at pH 5.0 and 4fold reduced activity at pH 8.0 compared to maximal activity at pH 7.0)
Temperature optimum: 37 °C (assay at)
Cloning: DNA sequence determination and analysis, genetic organization, expression in Escherichia coli
Names used: EstA esterase

Manco, G.; Mandrich, L.; Rossi, M. Residues at the active site of the esterase 2 from Alicyclobacillus acidocaldarius involved in substrate specificity and catalytic activity at high temperature (2001), J. Biol. Chem., 276, 37482-37490.
Organisms: Alicyclobacillus acidocaldarius
Reaction and mechanism: a carboxylic ester + H2O = an alcohol + a carboxylate (reaction mechanism)
Substrates and products: 4-nitrophenyl acetate + H2O <=> 4-nitrophenol + acetate; 4-nitrophenyl butanoate + H2O <=> 4-nitrophenol + butanoate (best substrate of mutants M211V, M211T, M211S and M211S/R215L); 4-nitrophenyl decanoate + H2O <=> 4-nitrophenol + decanoate; 4-nitrophenyl dodecanoate + H2O <=> 4-nitrophenol + dodecanoate; 4-nitrophenyl hexadecanoate + H2O <=> 4-nitrophenol + hexadecanoate; 4-nitrophenyl hexanoate + H2O <=> 4-nitrophenol + hexanoate (best substrate of the wild-type enzyme); 4-nitrophenyl octanoate + H2O <=> 4-nitrophenol + octanoate; 4-nitrophenyl tetradecanoate + H2O <=> 4-nitrophenol + tetradecanoate; substrate specificities of wild-type and mutant enzymes, reverse reaction in performed in organic solvents
Inhibitors (-): HEPES (inhibition mechanism, competitive); propan-2-ol (competitive)
Ki: 130 mM for propan-2-ol (competitive, pH 7.1, 70°C); 780 mM for HEPES (competitive, pH 7.1, 70°C)
KM: 0.007 mM for 4-nitrophenyl dodecanoate (mutant M211T, pH 7.1, 70°C); 0.008 mM for 4-nitrophenyl dodecanoate (mutant M211S/R215L, pH 7.1, 70°C); 0.008 mM for 4-nitrophenyl decanoate (mutants M211S and M211S/R215L, pH 7.1, 70°C); 0.01 mM for 4-nitrophenyl dodecanoate (mutant M211S, pH 7.1, 70°C); 0.011 mM for 4-nitrophenyl decanoate (mutant R215L, pH 7.1, 70°C); 0.015 mM for 4-nitrophenyl dodecanoate (mutant M211V, pH 7.1, 70°C); 0.017 mM for 4-nitrophenyl tetradecanoate (mutant M211S, pH 7.1, 70°C); 0.018 mM for 4-nitrophenyl decanoate (wild-type enzyme, pH 7.1, 70°C); 0.019 mM for 4-nitrophenyl decanoate (mutant M211T, pH 7.1, 70°C); 0.019 mM for 4-nitrophenyl tetradecanoate (mutant M211V, pH 7.1, 70°C); 0.019 mM for 4-nitrophenyl dodecanoate (wild-type enzyme, pH 7.1, 70°C); 0.02 mM for 4-nitrophenyl tetradecanoate (mutant M211T, pH 7.1, 70°C); 0.021 mM for 4-nitrophenyl hexadecanoate (mutant M211S, pH 7.1, 70°C); 0.021 mM for 4-nitrophenyl decanoate (mutant M211V, pH 7.1, 70°C); 0.021 mM for 4-nitrophenyl dodecanoate (mutant R215L, pH 7.1, 70°C); 0.022 mM for 4-nitrophenyl octanoate (mutant M211S/R215L, pH 7.1, 70°C); 0.022 mM for 4-nitrophenyl tetradecanoate (mutants R215L and M211S/R215L, pH 7.1, 70°C); 0.023 mM for 4-nitrophenyl hexadecanoate (mutant M211T, pH 7.1, 70°C); 0.025 mM for 4-nitrophenyl octanoate (mutant R215L, pH 7.1, 70°C); 0.026 mM for 4-nitrophenyl hexadecanoate (mutant M211V, pH 7.1, 70°C); 0.028 mM for 4-nitrophenyl octanoate (wild-type enzyme, pH 7.1, 70°C); 0.031 mM for 4-nitrophenyl hexadecanoate (mutant R215L, pH 7.1, 70°C); 0.031 mM for 4-nitrophenyl tetradecanoate (wild-type enzyme, pH 7.1, 70°C); 0.034 mM for 4-nitrophenyl hexadecanoate (mutant M211S/R215L, pH 7.1, 70°C); 0.037 mM for 4-nitrophenyl octanoate (mutant M211S, pH 7.1, 70°C); 0.042 mM for 4-nitrophenyl hexadecanoate (wild-type enzyme, pH 7.1, 70°C); 0.06 mM for 4-nitrophenyl octanoate (mutant M211V, pH 7.1, 70°C); 0.09 mM for 4-nitrophenyl hexanoate (mutant R215L, pH 7.1, 70°C); 0.099 mM for 4-nitrophenyl hexanoate (mutant M211S/R215L, pH 7.1, 70°C); 0.1 mM for 4-nitrophenyl octanoate (mutant M211T, pH 7.1, 70°C); 0.21 mM for 4-nitrophenyl hexanoate (mutant M211V, pH 7.1, 70°C); 0.22 mM for 4-nitrophenyl hexanoate (wild-type enzyme, pH 7.1, 70°C); 0.41 mM for 4-nitrophenyl hexanoate (mutant M211S, pH 7.1, 70°C); 0.51 mM for 4-nitrophenyl hexanoate (mutant M211T, pH 7.1, 70°C); 0.73 mM for 4-nitrophenyl butanoate (wild-type enzyme, pH 7.1, 70°C); 0.75 mM for 4-nitrophenyl butanoate (mutant R215L, pH 7.1, 70°C); 1.06 mM for 4-nitrophenyl butanoate (mutant M211S/R215L, pH 7.1, 70°C); 1.27 mM for 4-nitrophenyl butanoate (mutant M211V, pH 7.1, 70°C); 1.77 mM for 4-nitrophenyl butanoate (mutant M211S, pH 7.1, 70°C); 1.86 mM for 4-nitrophenyl butanoate (mutant M211T, pH 7.1, 70°C)
kcat: 7 s-1 for 4-nitrophenyl hexadecanoate (mutant M211V, pH 7.1, 70°C); 8.3 s-1 for 4-nitrophenyl hexadecanoate (mutant M211T, pH 7.1, 70°C); 15.6 s-1 for 4-nitrophenyl hexadecanoate (mutant M211S, pH 7.1, 70°C); 21 s-1 for 4-nitrophenyl hexadecanoate (wild-type enzyme, pH 7.1, 70°C); 27 s-1 for 4-nitrophenyl tetradecanoate (mutant M211V, pH 7.1, 70°C); 35 s-1 for 4-nitrophenyl hexadecanoate (mutant R215L, pH 7.1, 70°C); 40 s-1 for 4-nitrophenyl tetradecanoate (mutant M211T, pH 7.1, 70°C); 44 s-1 for 4-nitrophenyl hexadecanoate (mutant M211S/R215L, pH 7.1, 70°C); 105 s-1 for 4-nitrophenyl tetradecanoate (wild-type enzyme and mutant M211S, pH 7.1, 70°C); 110 s-1 for 4-nitrophenyl dodecanoate (mutant M211T, pH 7.1, 70°C); 112 s-1 for 4-nitrophenyl dodecanoate (mutant M211V, pH 7.1, 70°C); 232 s-1 for 4-nitrophenyl tetradecanoate (mutant R215L, pH 7.1, 70°C); 235 s-1 for 4-nitrophenyl tetradecanoate (mutant M211S/R215L, pH 7.1, 70°C); 350 s-1 for 4-nitrophenyl dodecanoate (mutant M211S, pH 7.1, 70°C); 390 s-1 for 4-nitrophenyl dodecanoate (wild-type enzyme, pH 7.1, 70°C); 465 s-1 for 4-nitrophenyl decanoate (mutant M211V, pH 7.1, 70°C); 626 s-1 for 4-nitrophenyl decanoate (mutant M211T, pH 7.1, 70°C); 705 s-1 for 4-nitrophenyl dodecanoate (mutant R215L, pH 7.1, 70°C); 860 s-1 for 4-nitrophenyl decanoate (mutant M211S, pH 7.1, 70°C); 940 s-1 for 4-nitrophenyl dodecanoate (mutant M211S/R215L, pH 7.1, 70°C); 950 s-1 for 4-nitrophenyl decanoate (wild-type enzyme, pH 7.1, 70°C); 970 s-1 for 4-nitrophenyl decanoate (mutant M211S/R215L, pH 7.1, 70°C); 1376 s-1 for 4-nitrophenyl octanoate (mutant M211V, pH 7.1, 70°C); 1380 s-1 for 4-nitrophenyl octanoate (mutant M211V, pH 7.1, 70°C); 1500 s-1 for 4-nitrophenyl hexanoate (mutant M211V, pH 7.1, 70°C); 1645 s-1 for 4-nitrophenyl octanoate (mutant M211S/R215L, pH 7.1, 70°C); 1650 s-1 for 4-nitrophenyl octanoate (mutant M211S/R215L, pH 7.1, 70°C); 1670 s-1 for 4-nitrophenyl decanoate (mutant R215L, pH 7.1, 70°C); 1740 s-1 for 4-nitrophenyl octanoate (mutant M211T, pH 7.1, 70°C); 1855 s-1 for 4-nitrophenyl octanoate (mutant M211S, pH 7.1, 70°C); 1860 s-1 for 4-nitrophenyl octanoate (mutant M211S, pH 7.1, 70°C); 1960 s-1 for 4-nitrophenyl octanoate (wild-type enzyme, pH 7.1, 70°C); 2180 s-1 for 4-nitrophenyl butanoate (wild-type enzyme, pH 7.1, 70°C); 2300 s-1 for 4-nitrophenyl hexanoate (mutant M211S/R215L, pH 7.1, 70°C); 2750 s-1 for 4-nitrophenyl butanoate (mutant M211S/R215L, pH 7.1, 70°C); 3080 s-1 for 4-nitrophenyl octanoate (mutant R215L, pH 7.1, 70°C); 3200 s-1 for 4-nitrophenyl butanoate (mutant R215L, pH 7.1, 70°C); 3420 s-1 for 4-nitrophenyl hexanoate (wild-type enzyme, pH 7.1, 70°C); 3660 s-1 for 4-nitrophenyl hexanoate (mutant R215L, pH 7.1, 70°C); 3890 s-1 for 4-nitrophenyl hexanoate (mutant M211S, pH 7.1, 70°C); 4000 s-1 for 4-nitrophenyl butanoate (mutant M211V, pH 7.1, 70°C); 4230 s-1 for 4-nitrophenyl butanoate (mutant M211S, pH 7.1, 70°C); 4440 s-1 for 4-nitrophenyl hexanoate (mutant M211T, pH 7.1, 70°C); 5240 s-1 for 4-nitrophenyl butanoate (mutant M211T, pH 7.1, 70°C)
Variants: M112S (site-directed and saturation mutagenesis, altered substrate specificity, higher efficiency with monoacylesters whose chain length is greater than 8 C-atoms); M112S/R215L (site-directed and saturation mutagenesis, altered substrate specificity, higher efficiency with monoacylesters whose chain length is greater than 8 C-atoms); M112T (site-directed and saturation mutagenesis, altered substrate specificity); M112V (site-directed and saturation mutagenesis, altered substrate specificity); R215L (site-directed and saturation mutagenesis, altered substrate specificity, higher efficiency with monoacylesters whose chain length is greater than 8 C-atoms)
pH optimum: 7.1
Temperature optimum: 70 °C
Cloning: overexpression of wild-type and mutants in Escherichia coli BL21(DE3)
Purification: recombinant wild-type and mutants from Escherichia coli BL21(DE3)
Names used: EST2

Valkova, N.; Lepine, F.; Labrie, L.; Dupont, M.; Beaudet, R. Purification and characterization of PrbA, a new esterase from Enterobacter cloacae hydrolyzing the esters of 4-hydroxybenzoic acid (parabens) (2003), J. Biol. Chem., 278, 12779-12785.
Organisms: Enterobacter cloacae, Enterobacter cloacae EM
Protein: gene name prbA [Enterobacter cloacae, Enterobacter cloacae EM]
Substrates and products: 4-nitrophenyl acetate + H2O -> 4-nitrophenol + acetate [Enterobacter cloacae, Enterobacter cloacae EM]; butyl paraben + H2O -> butanol + 4-hydroxybenzoate [Enterobacter cloacae]; ethyl 3,4-dihydroxybenzoate + H2O -> ethanol + 3,4-dihydroxybenzoate (low activity) [Enterobacter cloacae]; ethyl paraben + H2O -> ethanol + 4-hydroxybenzoate (best substrate) [Enterobacter cloacae, Enterobacter cloacae EM]; methyl 2-aminobenzoate + H2O -> methanol + 2-aminobenzoate [Enterobacter cloacae]; methyl 2-hydroxybenzoate + H2O -> methanol + 2-hydroxybenzoate (very low activity) [Enterobacter cloacae]; methyl 3,5-dihydroxybenzoate + H2O -> methanol + 3-hydroxybenzoate (low activity) [Enterobacter cloacae]; methyl 3-hydroxybenzoate + H2O -> methanol + 3-hydroxybenzoate [Enterobacter cloacae]; methyl 4-aminobenzoate + H2O -> methanol + 4-aminobenzoate [Enterobacter cloacae]; methyl benzoate + H2O -> methanol + benzoate (low activity) [Enterobacter cloacae]; methyl paraben + H2O -> methanol + 4-hydroxybenzoate [Enterobacter cloacae, Enterobacter cloacae EM]; methyl vanillate + H2O -> methanol + vanillate [Enterobacter cloacae]; the enzyme also performs transesterification reactions in competition to the hydrolysis, overview [Enterobacter cloacae, Enterobacter cloacae EM]; propyl paraben + H2O -> propanol + 4-hydroxybenzoate [Enterobacter cloacae, Enterobacter cloacae EM]; trans-methyl cinnamate + H2O -> methanol + cinnamate (very low activity) [Enterobacter cloacae]
Inhibitors (-): 1-chloro-3-tosylamido-4-phenyl-2-butanone [Enterobacter cloacae]; 1-chloro-3-tosylamido-7-amino-2-heptanone [Enterobacter cloacae]; diethyl dicarbonate (irreversible inhibition) [Enterobacter cloacae]; diisopropyl fluorophosphate (irreversible inhibition) [Enterobacter cloacae]
Ki: 0.2 mM for 1-chloro-3-tosylamido-7-amino-2-heptanone (pH 6.8, 30°C) [Enterobacter cloacae]; 0.29 mM for 1-chloro-3-tosylamido-4-phenyl-2-butanone (pH 6.8, 30°C) [Enterobacter cloacae]
KM: 0.45 mM for butyl paraben (pH 6.8, 30°C) [Enterobacter cloacae]; 0.6 mM for propyl paraben (pH 6.8, 30°C) [Enterobacter cloacae]; 0.88 mM for methyl paraben (pH 6.8, 30°C) [Enterobacter cloacae]; 3.7 mM for 4-nitrophenyl acetate (pH 6.8, 30°C) [Enterobacter cloacae]
Specific activity: 0.00023 µmol/min/mg (purified enzyme, substrate 4-nitrophenyl acetate) [Enterobacter cloacae]; 0.0009 µmol/min/mg (purified enzyme, substrate butyl paraben) [Enterobacter cloacae]; 0.0019 µmol/min/mg (purified enzyme, substrate propyl paraben) [Enterobacter cloacae]; 0.0025 µmol/min/mg (purified enzyme, substrate methyl paraben) [Enterobacter cloacae]; 0.0027 µmol/min/mg (purified enzyme, substrate ethyl paraben) [Enterobacter cloacae]
Molecular weight: 54620 Da (mass spectrometry) [Enterobacter cloacae]
pH optimum: 7 [Enterobacter cloacae]
pH range: 4-8 (70-80% of maximal activity at pH 4.0 and pH 8.0) [Enterobacter cloacae]
Temperature optimum: 31 °C [Enterobacter cloacae]
Temperature range: 15-50 °C (more than 50% of maximal activity at 15°C and 50°C) [Enterobacter cloacae]; 29-35 °C (90% of maximal activity at 29°C and 35°C) [Enterobacter cloacae]
Purification: 60fold [Enterobacter cloacae]
Names used: PrbA [Enterobacter cloacae]

Sanishvili, R.; Yakunin, A.F.; Laskowski, R.A.; Skarina, T.; Evdokimova, E.; Doherty-Kirby, A.; Lajoie, G.A.; Thornton, J.M.; Arrowsmith, C.H.; Savchenko, A.; Joachimiak, A.; Edwards, A.M. Integrating structure, bioinformatics, and enzymology to discover function. BioH, a new carboxylesterase from Escherichia coli (2003), J. Biol. Chem., 278, 26039-26045.
Organisms: Escherichia coli, Escherichia coli DH5-alpha
Protein: bioH (P13001) (enzyme BioH, selenomethionine enriched protein, contains 2 Gly-Xaa-Ser-Xaa-Gly motifs) [Escherichia coli]
Reaction and mechanism: a carboxylic ester + H2O = an alcohol + a carboxylate (active site structure, catalytic triad consists of residues Ser82, His235, and Asp207) [Escherichia coli]
Natural substrates and products: the enzyme BioH is involved in biotin biosynthesis [Escherichia coli]
Substrates and products: 4-nitrophenyl acetate + H2O -> 4-nitrophenol + acetate (best substrate) [Escherichia coli]; 4-nitrophenyl butyrate + H2O -> 4-nitrophenol + butyrate [Escherichia coli]; 4-nitrophenyl caproate + H2O -> 4-nitrophenol + caproate [Escherichia coli, Escherichia coli DH5-alpha]; 4-nitrophenyl laurate + H2O -> 4-nitrophenol + laurate [Escherichia coli, Escherichia coli DH5-alpha]; 4-nitrophenyl propionate + H2O -> 4-nitrophenol + propionate [Escherichia coli]; enzyme shows low thioesterase activity, it cannot use free pimelic acid for pimeloyl-CoA synthesis, enzyme shows a broad substrate specificity with a preference for short chain substrates [Escherichia coli]; p-nitrophenyl acetate + H2O -> p-nitrophenol + acetate [Escherichia coli, Escherichia coli DH5-alpha]; p-nitrophenyl butyrate -> p-nitrophenol + butyrate [Escherichia coli, Escherichia coli DH5-alpha]; p-nitrophenyl caprate -> p-nitrophenol + caprate [Escherichia coli, Escherichia coli DH5-alpha]; p-nitrophenyl caproate -> p-nitrophenol + caproate [Escherichia coli]; p-nitrophenyl laurate -> p-nitrophenol + laurate [Escherichia coli]; p-nitrophenyl palmitate + H2O -> p-nitrophenol + palmitate [Escherichia coli]; p-nitrophenyl propionate -> p-nitrophenol + propionate [Escherichia coli]; p-nitrophenyl stearate -> p-nitrophenol + stearate [Escherichia coli]; palmitoyl-CoA -> CoA + palmitate [Escherichia coli]
Inhibitors (-): Phenylmethylsulfonylfluoride [Escherichia coli]
Ki: 0.15 mM for Phenylmethylsulfonylfluoride [Escherichia coli]
KM: 0.25 mM for 4-nitrophenyl caproate (pH 7.5, 37°C) [Escherichia coli]; 0.25 mM for p-nitrophenyl caproate (+/- 0.02) [Escherichia coli]; 0.29 mM for 4-nitrophenyl acetate (pH 7.5, 37°C) [Escherichia coli]; 0.29 mM for p-nitrophenyl acetate (+/- 0.04) [Escherichia coli]; 0.33 mM for 4-nitrophenyl butyrate (pH 7.5, 37°C) [Escherichia coli]; 0.33 mM for p-nitrophenyl butyrate (+/- 0.06) [Escherichia coli]; 0.35 mM for 4-nitrophenyl propionate (pH 7.5, 37°C) [Escherichia coli]; 0.35 mM for p-nitrophenyl propionate (+/- 0.08) [Escherichia coli]; 0.6 mM for 4-nitrophenyl laurate (pH 7.5, 37°C) [Escherichia coli]; 0.6 mM for p-nitrophenyl laurate (+/- 0.13) [Escherichia coli]
kcat: 0.1 s-1 for palmitoyl-CoA [Escherichia coli]; 1.5 s-1 for 4-nitrophenyl laurate (pH 7.5, 37°C) [Escherichia coli]; 1.5 s-1 for p-nitrophenyl laurate (+/- 0.2) [Escherichia coli]; 4 s-1 for 4-nitrophenyl caproate (pH 7.5, 37°C) [Escherichia coli]; 4 s-1 for p-nitrophenyl caproate (+/- 0.1) [Escherichia coli]; 6.1 s-1 for 4-nitrophenyl butyrate (pH 7.5, 37°C) [Escherichia coli]; 6.1 s-1 for p-nitrophenyl butyrate (+/- 0.7) [Escherichia coli]; 13.1 s-1 for 4-nitrophenyl propionate (pH 7.5, 37°C) [Escherichia coli]; 13.1 s-1 for p-nitrophenyl propionate (+/- 1.2) [Escherichia coli]; 18.5 s-1 for 4-nitrophenyl acetate (pH 7.5, 37°C) [Escherichia coli]; 18.5 s-1 for p-nitrophenyl acetate (+/- 1.7) [Escherichia coli]
Specific activity: 0.19 µmol/min/mg (+/- 0.02, palmitoyl-CoA) [Escherichia coli]; 3.17 µmol/min/mg (+/- 0.34, p-nitrophenyl laurate) [Escherichia coli]; 8.4 µmol/min/mg (+/- 0.27, p-nitrophenyl caproate) [Escherichia coli]; 12.7 µmol/min/mg (+/- 1.5, p-nitrophenyl butyrate) [Escherichia coli]; 27.5 µmol/min/mg (+/- 2.5, p-nitrophenyl propionate) [Escherichia coli]; 38.9 µmol/min/mg (+/- 3.6, p-nitrophenyl acetate) [Escherichia coli]
Subunits: x * 29152, mass spectrometry [Escherichia coli]; monomer (gel filtration) [Escherichia coli]
Molecular weight: 29152 Da (x * 29152, mass spectrometry) [Escherichia coli]
pH optimum: 8-8.5 [Escherichia coli]
pH range: 6-10 [Escherichia coli]
Stability: stable [Escherichia coli]
Storage: 4°C, 5% glycerol, 0.5 M NaCl, no loss in activity after several months [Escherichia coli]
Crystal structure: purified recombinant enzyme, by hanging drop vapour diffusion method, 0.002 ml of each, protein solution and precipitant solution, equilibration against reservoir solution containing 1.2 M sodium citrate trihydrate and 0.1 M Tris-HCl, pH 8.0, 21°C, 2-5 days, X-ray diffraction structure determination at 1.7 A resolution, structure analysis [Escherichia coli]
Cloning: expression of the selenomethionine enriched enzyme in Escherichia coli methionine auxotroph strain B834 (DE3) in supplemented M9 medium [Escherichia coli]

De Simone, G.; Mandrich, L.; Menchise, V.; Giordano, V.; Febbraio, F.; Rossi, M.; Pedone, C.; Manco, G. A Substrate-induced switch in the reaction mechanism of a thermophilic esterase: kinetic evidences and structural basis (2004), J. Biol. Chem., 279, 6815-6823.
Organisms: Alicyclobacillus acidocaldarius
Protein: esterase 2 EST2
Reaction and mechanism: a carboxylic ester + H2O = an alcohol + a carboxylate (active site structure, substrate binding and reaction mechanism)
Substrates and products: 4-nitrophenyl dodecanoate + H2O -> 4-nitrophenol + dodecanoate; 4-nitrophenyl hexanoate + H2O -> 4-nitrophenol + hexanoate; substrate specificity of wild-type and mutant enzymes
Inhibitors (-): 1-hexadecanesulfonyl chloride (irreversible inhibition)
Ki: inhibition kinetics; 0.00035 mM for 1-hexadecanesulfonyl chloride (wild-type enzyme, pH 7.1, 70°C); 0.00055 mM for 1-hexadecanesulfonyl chloride (mutant M211S/R215L, pH 7.1, 70°C)
KM: kinetics, wild-type and mutant enzyme
Variants: M211S/R215L (site-directed mutagenesis, increased substrate specificity, altered kinetics compared to the wild-type enzyme)
pH optimum: 7.1 (assay at)
Temperature optimum: 70 °C (wild-type and mutant enzyme)
Crystal structure: double-mutant M211S/R215L with bound inhibitor 1-hexadecanesulfonyl chloride, hanging drop vapour diffusion method, equal volumes of protein-inhibitor solution and reservoir solution, the latter containing 2 M ammonium sulfate, 0.1 M Tris buffer, pH 8.5, 2 weeks, X-ray diffraction structure determination and analysis at 2.3 A resolution
Names used: EST2

Sousa, H.A.; Afonso, C.A.M.; Crespo, J.G. Kinetic study of the enantioselective hydrolysis of a meso-diester using pig liver Esterase (2000), J. Chem. Technol. Biotechnol., 75, 707-714.
Organisms: Sus scrofa
Reaction and mechanism: a carboxylic ester + H2O = an alcohol + a carboxylate (reaction mechanism)
Substrates and products: dimethyl cis-cyclohex-4-ene-1,2-dicarboxylate + H2O => methyl hydrogen (1S,2R)-cyclohex-4-ene-1,2-dicarboxylate + methanol (enantioselectivity, 98% at 25°C, 96% at 50°C; product: 94-97% of the R-enantiomer)
Inhibitors (-): methanol (noncompetitive product inhibition)
KM: kinetics
Source tissue: liver
pH optimum: 7
pH range: 6-8.5
Temperature optimum: 25 °C
Temperature range: 25-50 °C
Thermal stability: 25 °C (good long-term stability); 45-50 °C (denaturation occurs); 55 °C (rapid denaturation)
Application: synthesis (methyl hydrogen (1S,2R)-cyclohex-4-ene-1,2-dicarboxylate is an important educt for the synthesis of diverse biologically relevant products such as carbacyclin, prostaglandin synthon, brefeldin, anticapsin and others)
Names used: pig liver esterase; PLE

Fenster, K.M.; Parkin, K.L.; Steele, J.L. Intracellular esterase from Lactobacillus casei LILA: nucleotide sequencing, purification, and characterization (2003), J. Dairy Sci., 86, 1118-1129.
Organisms: Lacticaseibacillus casei, Lacticaseibacillus casei LILA EstC, Lactobacillus delbrueckii subsp. lactis, Lactobacillus delbrueckii subsp. lactis MG1363 EstA
Protein: Q8KT44 (LILA, EstC) [Lacticaseibacillus casei, Lacticaseibacillus casei LILA EstC]; MG1363, EstA [Lactobacillus delbrueckii subsp. lactis, Lactobacillus delbrueckii subsp. lactis MG1363 EstA]
Substrates and products: 4-nitrophenyl acetate + H2O -> 4-nitrophenol + acetate [Lactobacillus delbrueckii subsp. lactis, Lacticaseibacillus casei, Lactobacillus delbrueckii subsp. lactis MG1363 EstA, Lacticaseibacillus casei LILA EstC]; 4-nitrophenyl butanoate + H2O -> 4-nitrophenol + butanoate [Lactobacillus delbrueckii subsp. lactis]; 4-nitrophenyl butanoate + H2O -> 4-nitrophenol + butanoate (best substrate) [Lacticaseibacillus casei]; 4-nitrophenyl decanoate + H2O -> 4-nitrophenol + decanoate [Lactobacillus delbrueckii subsp. lactis]; 4-nitrophenyl dodecanoate + H2O -> 4-nitrophenol + dodecanoate [Lactobacillus delbrueckii subsp. lactis]; 4-nitrophenyl hexanoate + H2O -> 4-nitrophenol + hexanoate [Lacticaseibacillus casei]; 4-nitrophenyl hexanoate + H2O -> 4-nitrophenol + hexanoate (best substrate) [Lactobacillus delbrueckii subsp. lactis]; 4-nitrophenyl octanoate + H2O -> 4-nitrophenol + octanoate [Lactobacillus delbrueckii subsp. lactis]; 4-nitrophenyl pentanoate + H2O -> 4-nitrophenol + pentanoate [Lactobacillus delbrueckii subsp. lactis, Lacticaseibacillus casei]; 4-nitrophenyl propionate + H2O -> 4-nitrophenol + propionate [Lactobacillus delbrueckii subsp. lactis, Lacticaseibacillus casei, Lactobacillus delbrueckii subsp. lactis MG1363 EstA]; butyl acetate + H2O -> butanol + acetate [Lacticaseibacillus casei]; ethyl acetate + H2O -> ethanol + acetate [Lacticaseibacillus casei, Lacticaseibacillus casei LILA EstC]; ethyl butanoate + H2O -> ethanol + butanoate [Lactobacillus delbrueckii subsp. lactis, Lacticaseibacillus casei]; ethyl hexanoate + H2O -> ethanol + hexanoate [Lactobacillus delbrueckii subsp. lactis, Lacticaseibacillus casei]; ethyl pentanoate + H2O -> ethanol + pentanoate [Lactobacillus delbrueckii subsp. lactis, Lacticaseibacillus casei]; ethyl propionate + H2O -> ethanol + propionate [Lacticaseibacillus casei]; hexyl acetate + H2O -> hexanol + acetate [Lacticaseibacillus casei]; substrate specificity, poor activity with 4-nitrophenyl octanoate, 4-nitrophenyl decanoate, 4-nitrophenyl dodecanoate, and carboxylic esters with chain length above C14 [Lacticaseibacillus casei, Lacticaseibacillus casei LILA EstC]; substrate specificity, poor substrates are ethyl acetate, ethylpropionate, carboxylic esters with chain length above C14, propyl acetate, butyl acetate, and hexanoyl acetate [Lactobacillus delbrueckii subsp. lactis, Lactobacillus delbrueckii subsp. lactis MG1363 EstA]; phenyl acetate + H2O -> phenol + acetate [Lactobacillus delbrueckii subsp. lactis, Lacticaseibacillus casei, Lactobacillus delbrueckii subsp. lactis MG1363 EstA, Lacticaseibacillus casei LILA EstC]; phenylthioacetate + H2O -> ? [Lactobacillus delbrueckii subsp. lactis, Lactobacillus delbrueckii subsp. lactis MG1363 EstA]; phenylthioacetate + H2O -> thiophenol + acetate [Lacticaseibacillus casei, Lacticaseibacillus casei LILA EstC]; propyl acetate + H2O -> propanol + acetate [Lacticaseibacillus casei]
Metals and ions: NaCl (optimal concentration at 30°C is 12.5%) [Lactobacillus delbrueckii subsp. lactis]
Activators (+): no requirement for NaCl [Lacticaseibacillus casei]
Inhibitors (-): diisopropyl fluorophosphate [Lactobacillus delbrueckii subsp. lactis]; iodoacetic acid (slight inhibition) [Lacticaseibacillus casei]; iodoacetic acid [Lactobacillus delbrueckii subsp. lactis]; p-chloromercuribenzoate [Lactobacillus delbrueckii subsp. lactis]; pepstatin A [Lacticaseibacillus casei, Lactobacillus delbrueckii subsp. lactis]; PMSF [Lacticaseibacillus casei, Lactobacillus delbrueckii subsp. lactis]
KM: 0.0038 mM for 4-nitrophenyl dodecanoate (pH 7.5, 30°C) [Lactobacillus delbrueckii subsp. lactis]; 0.032 mM for 4-nitrophenyl decanoate (pH 7.5, 30°C) [Lactobacillus delbrueckii subsp. lactis]; 0.034 mM for 4-nitrophenyl hexanoate (pH 7.5, 30°C) [Lacticaseibacillus casei]; 0.072 mM for 4-nitrophenyl octanoate (pH 7.5, 30°C) [Lactobacillus delbrueckii subsp. lactis]; 0.077 mM for 4-nitrophenyl acetate (pH 7.5, 30°C) [Lacticaseibacillus casei]; 0.079 mM for 4-nitrophenyl pentanoate (pH 7.5, 30°C) [Lactobacillus delbrueckii subsp. lactis]; 0.097 mM for 4-nitrophenyl butanoate (pH 7.5, 30°C) [Lacticaseibacillus casei]; 0.12 mM for 4-nitrophenyl hexanoate (pH 7.5, 30°C) [Lactobacillus delbrueckii subsp. lactis]; 0.12 mM for 4-nitrophenyl propionate (pH 7.5, 30°C) [Lacticaseibacillus casei]; 0.12 mM for 4-nitrophenyl pentanoate (pH 7.5, 30°C) [Lacticaseibacillus casei]; 0.19 mM for hexyl acetate (pH 7.5, 30°C) [Lacticaseibacillus casei]; 0.28 mM for 4-nitrophenyl butanoate (pH 7.5, 30°C) [Lactobacillus delbrueckii subsp. lactis]; 0.42 mM for phenylthioacetate (pH 7.5, 30°C) [Lacticaseibacillus casei]; 0.47 mM for 4-nitrophenyl acetate (pH 7.5, 30°C) [Lactobacillus delbrueckii subsp. lactis]; 0.67 mM for 4-nitrophenyl propionate (pH 7.5, 30°C) [Lactobacillus delbrueckii subsp. lactis]; 0.93 mM for phenyl acetate (pH 7.5, 30°C) [Lacticaseibacillus casei]; 2.8 mM for ethyl hexanoate (pH 7.5, 30°C) [Lacticaseibacillus casei]; 3.4 mM for butyl acetate (pH 7.5, 30°C) [Lacticaseibacillus casei]; 6 mM for propyl acetate (pH 7.5, 30°C) [Lacticaseibacillus casei]; 6.6 mM for ethyl pentanoate (pH 7.5, 30°C) [Lacticaseibacillus casei]; 6.8 mM for ethyl butanoate (pH 7.5, 30°C) [Lacticaseibacillus casei]; 7.5 mM for ethyl hexanoate (pH 7.5, 30°C) [Lactobacillus delbrueckii subsp. lactis]; 10 mM for ethyl propionate (pH 7.5, 30°C) [Lacticaseibacillus casei]; 13 mM for phenylthioacetate (pH 7.5, 30°C) [Lactobacillus delbrueckii subsp. lactis]; 19 mM for ethyl pentanoate (pH 7.5, 30°C) [Lactobacillus delbrueckii subsp. lactis]; 35 mM for phenyl acetate (pH 7.5, 30°C) [Lactobacillus delbrueckii subsp. lactis]; 39 mM for ethyl acetate (pH 7.5, 30°C) [Lacticaseibacillus casei]; 62 mM for ethyl butanoate (pH 7.5, 30°C) [Lactobacillus delbrueckii subsp. lactis]
Specific activity: 37 µmol/min/mg (purified recombinant enzyme) [Lactobacillus delbrueckii subsp. lactis]; 48.8 µmol/min/mg (purified recombinant enzyme, in absence of NaCl) [Lacticaseibacillus casei]; 51 µmol/min/mg (purified recombinant enzyme, 12.5% NaCl) [Lactobacillus delbrueckii subsp. lactis]
Subunits: dimer (2 * 29000, recombinant enzyme, SDS-PAGE) [Lacticaseibacillus casei]; dimer (2 * 30000, recombinant enzyme, SDS-PAGE) [Lactobacillus delbrueckii subsp. lactis]
Molecular weight: 29000 Da (2 * 29000, recombinant enzyme, SDS-PAGE) [Lacticaseibacillus casei]; 30000 Da (2 * 30000, recombinant enzyme, SDS-PAGE) [Lactobacillus delbrueckii subsp. lactis]; 63000 Da (recombinant enzyme, gel filtration) [Lactobacillus delbrueckii subsp. lactis, Lacticaseibacillus casei]
pH optimum: 5.5 (recombinant enzyme) [Lacticaseibacillus casei]; 7.5-8.5 [Lactobacillus delbrueckii subsp. lactis]
Temperature optimum: 30 °C (recombinant enzyme) [Lacticaseibacillus casei]; 45 °C [Lactobacillus delbrueckii subsp. lactis]
Temperature range: 5-40 °C [Lacticaseibacillus casei]; 5-50 °C [Lactobacillus delbrueckii subsp. lactis]
pI: 5.2 (isoelectric focusing) [Lactobacillus delbrueckii subsp. lactis]; 7.1 (isoelectric focusing) [Lacticaseibacillus casei]
Cloning: gene estA, expression as His-tagged enzyme in Escherichia coli [Lactobacillus delbrueckii subsp. lactis]; gene estC, DNA sequence determination and analysis, expression as His-tagged enzyme in Escherichia coli [Lacticaseibacillus casei]
Purification: recombinant His-tagged enzyme to homogeneity from Escherichia coli [Lactobacillus delbrueckii subsp. lactis, Lacticaseibacillus casei]
Names used: EstA [Lactobacillus delbrueckii subsp. lactis]; EstC [Lacticaseibacillus casei]